# 5,6-DHET
KEGG compound C14772
Also called: (8Z,11Z,14Z)-5,6-Dihydroxyeicosa-8,11,14-trienoic acid; (8Z,11Z,14Z)-5,6-Dihydroxyicosa-8,11,14-trienoic acid

Properties:
  Formula: C20H34O4
  Exact mass: 338.2457
  Mol weight: 338.48

Reactions:
  5,6-EET + H2O <=> 5,6-DHET (R07111, EC 3.3.2.10)

Pathways:
  Arachidonic acid metabolism (map00590)
  Metabolic pathways (map01100)
  Serotonergic synapse (map04726)

Classification:
  Lipids > FA  Fatty acyls > FA03 Eicosanoids > FA0305 Hydroxy/hydroperoxyeicosatrienoic acids

Cross-references:
  PubChem: 17395770
  LIPIDMAPS: LMFA03050004
  NIKKAJI: J373.279G
